# Dibucaine
Organism: Homo sapiens

Receptors in cell-cell communication lists:
NR1I2 (Nuclear receptor subfamily 1 group I member 2): listed by MetaLinksDB; metabolite activation; score 700
SCN10A (Sodium channel protein type 10 subunit alpha): listed by MetaLinksDB; metabolite inhibition; score 800
SCN5A (Sodium channel protein type 5 subunit alpha): listed by MetaLinksDB; metabolite inhibition; score 800